4-(4-cyano-2-(2-(4-fluoronaphthalen-1-yl)propionylamino)phenyl)butyric acid
organism not stated, Comparative Toxicogenomics Database, MeSH C487890

4-(4-cyano-2-(2-(4-fluoronaphthalen-1-yl)propionylamino)phenyl)butyric acid results in decreased activity of protein:
- PTGER4 (PMID 15976003)

Interactions in context:
- 4-(4-cyano-2-(2-(4-fluoronaphthalen-1-yl)propionylamino)phenyl)butyric acid binds to and results in decreased activity of PTGER4 protein (PMID 18030065)
